Text mining of the figure suggests these Homo sapiens genes: SPHK2, SPHK1, TNF, IL1B
Text mining of the figure suggests these Mus musculus genes: Sphk2, Sphk1, Tnf

Caption: S1P-induced signaling pathways regulate cell proliferation, inflammation and fibrosis in oxidant-induced kidney injury. Cell proliferation: SphK1 promotes cell proliferation via ERK/PI3K/Akt/PKB and TGF-β1, while SphK2 reduces it by inhibiting ERK/PI3K/Akt/PKB. SphK1 activates PDGF by activating ERK, leading to cell proliferation. PDGF promotes cell proliferation by activating SphK1, while this event is inhibited by COX-2. Binding of IGF-II to M6P/IGF-IIR activates ERK through PKC-mediated SphK1 activity, leading to cell proliferation. Inflammation: SphK1/S1P reduces inflammation by inhibiting proinflammatory cytokines (TNF-α and IL-1β) or by activating HIF-1α and HSP27. In contrast, SphK2 enhances inflammation by increasing TGF-β1 expression, inflammatory cytokines (TNF-α and IL-1β). SphK2 together with Fyn promotes inflammation via STAT3/Akt pathway. Renal fibrosis: both SphK1 and SphK2 promote renal fibrosis via the activation of ERK/TGF-β1/CK2α/NF-κB and via Fyn-STAT3/Akt/TGF-β1, respectively. SphK1 also promotes fibrosis by inhibiting PP2A. Abbreviations; CK2α; casein kinase 2α, HIF; hypoxia-inducible factor, HSP; heat-shock protein, IGFII; insulin growth factor II, IGFIIR; IGFII receptor, NF-κB; nuclear factor-κB, PDGF; platelet-derived growth factor, PKB; protein kinase B, PP2A; protein phosphatase 2A, STAT3; signal transducer and activator of transcription 3, TGF; tumor growth factor. →; stimulation, dashed arrow; inhibition.
Paper: A Rheostat of Ceramide and Sphingosine-1-Phosphate as a Determinant of Oxidative Stress-Mediated Kidney Injury. Norishi Ueda. Int J Mol Sci. 2022 Apr;23(7):4010. PMC9000186, F8
Pathway figure: Rheostat of Ceramide and Sphingosine-1-Phosphate as a Determinant of Oxidative Stress-Mediated Kidney Injury
